# hsa-miR-9-3p

Organism: Homo sapiens
Source: DIANA-TarBase

Experimentally supported targets (190):
ABCG1, ABL2, ADAM9, ANKRD52, APOL6, ARFIP1, ARL5B, ARNT, ATAD1, ATL3, ATP13A3, ATP1B1, ATP5PB, ATXN7L3B, B2M, BATF, BCOR, BRAF, CAMSAP1, CCNT2, CCP110, CD80, CEACAM6, CERS6, CLCN3,
CNOT11, CNPPD1, COG3, CREBL2, CRY2, CSNK1G3, CUL4A, CYP1B1, DBNL, DCP1A, DCP2, DCUN1D1, DDHD1, DENND11, DFFA, DNAJA2, EIF3E, EPC2, ERN1, FNBP4, FOXN2, FRMD3, FRS2, FSD1L, FURIN,
FYCO1, GABPB1, GCSAM, GIGYF2, GNPDA2, GNS, GOLM2, GOLT1B, GPALPP1, GPI, GPR65, GTF2A1, H2BC8, HDAC3, HERPUD1, HGSNAT, HOMER2, HS6ST1, HSP90B1, HYCC2, INO80D, ITPRIPL2, ITSN2, JPT2, KBTBD7,
KLF13, KLHL42, LARP1, LBR, LRRC57, MACIR, MIB1, MMP2, MOB1A, MRTFB, MSANTD4, MSI2, MTDH, MTMR12, MYO19, MYO5A, NHLRC2, NOD2, NOL4L, NUFIP2, NUP153, NUP43, OAS2, OCIAD1, OSBPL3,
PARM1, PATL1, PBRM1, PCMTD1, PCSK1, PDE4B, PELI2, PELO, PEX13, PFDN2, PHC3, PHF19, PHTF2, PLAG1, PLEKHA2, PPM1A, PPP1R12A, PPP2R1B, PRH1, PSPH, RAB21, RAB23, RABGAP1L, RCOR1, RELT,
RFK, RIMOC1, RIOK3, RPRD1A, RRM1, RSF1, RSU1, SART3, SC5D, SEC24A, SESN1, SHOC2, SKA2, SKIC3, SLC16A7, SLCO5A1, SOCS4, SPECC1L, SPOPL, SPPL2A, SST, STC1, SYPL1, SYT14, TDG,
TENT4B, THUMPD3, TIPARP, TMEM106B, TMEM33, TMEM35B, TNFRSF10B, TNFSF13B, TOB1, TPD52, TRIM2, TRIM24, TRIM32, TRIM44, TRIM71, TSC22D4, TXNL1, UBE2D3, UBE2J1, UBQLN1, UBR3, ULK1, VGLL4, WSB1, WWTR1,
XPO1, XRN1, YME1L1, ZBTB6, ZCCHC14, ZFHX2, ZFP91, ZKSCAN1, ZNF148, ZNF234, ZNF24, ZNF644, ZNF664, ZNF680, ZNF780A
